NcRNA interactions with DNA, RNA and protein at the transcriptional and post-transcriptional levels
Non-Coding RNA: Architects of Cellular Complexity and Agents of Malignancy. Amil Shah, et al. Genes (Basel). 2026 Mar;17(3). PMC13025929, F4

Schematic representation of ncRNA interactions with DNA, RNA and protein at the transcriptional and post-transcriptional levels. (a) Messenger RNAs (mRNAs) are transcribed from protein-coding genes while non-coding RNAs (ncRNAs) arise from multiple loci (including protein-coding genes). (b) ncRNAs play a critical role in organization of the genome and mediate promoter–enhancer interactions to coordinate gene expression. (c) Various ncRNAs coordinate gene expression, either locally (cis-acting) or at multiple gene loci (trans-acting). (d) Messenger RNA is subjected to regulation by miRNAs in the cytoplasm. (e) miRNAs and lncRNAs modulate each other through crosstalk. (f) miRNA and lncRNA interact with proteins to activate or repress them. (Biosynthetic pathways are indicated by black arrows, and ncRNA regulatory interactions are in red.) (miRNA—microRNA; lncRNA—long non-coding RNA; RISC—RNA-induced silencing complex.)
